EEF2KMT (Homo sapiens): relations recorded in Comparative Toxicogenomics Database

EEF2KMT is affected by 17beta-estradiol [PMID 31614463]; Copper [PMID 20971185]; N(alpha)-methyl-L-tryptophan [PMID 31054353]; all-trans-retinoic acid [PMID 23724009, 33167477]; benzo[a]pyrene [PMID 27901495]; bisphenol A [PMID 22576693]; copper(II) sulfate [PMID 19549813]; cylindrospermopsin [PMID 24921660]; dicrotophos [PMID 28302478]; gold molecular entity [PMID 34973136]; perfluorononanoic acid [PMID 32588087]; silicon dioxide [PMID 25895662]; sodium arsenite [PMID 21457566]; tris(2-butoxyethyl) phosphate [PMID 29024780]; urethane [PMID 28818685]; valproic acid [PMID 23179753].